6-phosphofructokinase complex
Organism: Schizosaccharomyces pombe 972h-
Complex Portal accession: CPX-555
Also called: 6-phosphofructokinase; phosphofructokinase; phosphohexokinase; 6PF-1-K; Pfk-1
Assembly: Homooctamer

6-phosphofructokinase catalyzes the phosphorylation of fructose 6-phosphate to fructose 1,6-bisphosphate in the presence of MgATP, the first irreversible step for glycolysis. The enzyme exhibits weak cooperative binding of Fructose 6-P. Its activity is controlled by many allosteric activators and inhibitors (including ATP),showing its crucial role in regulation of glycolytic flux. The effectors either modulate the affinity of Pfk for Fructose 6-P or overcome inhibitory effects.

Properties: MW = 790 (plus or minus 30) kDa.

Gene Ontology: 6-phosphofructokinase activity (GO:0003872); 6-phosphofructokinase complex (GO:0005945); glycolytic process (GO:0006096)

Components:
pfk1 (ATP-dependent 6-phosphofructokinase, UniProt O42938), 8 copies

EC: 2.7.1.11
Rhea reactions: RHEA:16109
Evidence: physical interaction evidence used in manual assertion (ECO:0000353); intact:EBI-1215419
References: PMID 12051897, PMID 17643314